Pathway figure: Schematic illustration of key molecular signaling pathways in metastasis
Paper: Metastasis organotropism in colorectal cancer: advancing toward innovative therapies. Kai He, et al. J Transl Med. 2023;21(1):612. PMC10493031, F5
Possible Homo sapiens genes, matched automatically to the figure's text: HGF, EGFR, KRAS, NTF4, CXCR4, CD44, REG1B, PNMA5, TGM6, HOXC13, CTNNB1, MUC1, TET2, FBXW7, MACC1, TIMP2, IGF1, L1CAM, ZFP57

Caption: A schematic illustration of key molecular signaling pathways in metastasis. A By overstimulating the phosphatidylinositol-3-kinase (PI3K) and mitogen-activated protein kinase (MAPK) signaling pathways, the HGF/c-Met signaling pathway advances cancer cell metastasis and causes 15-PGDH downregulation. PRL3 transcripts are found in abundance in CRC liver metastases, and the PRL3-induced augmentation of EMT is contingent upon EGFR activation. Additionally, PRL3 enhances cell invasion and increases MMPS expression by activating AKT. In conjunction with these factors, L1CAM, TGF-β, MACC1, CXCR4, Trop-2, CAFs, and ZFP57 are also implicated in the progression of CRC liver metastasis. B Certain oncogenes are associated with lung metastasis in colorectal cancer (CRC). KRAS mutations often lead to lung metastasis, whereas its wild-type counterpart tends to result in liver metastasis. Genes REG1B, TGM6, NTF4, PNMA5, and HOXC13 have been identified as key candidates associated with colon cancer lung metastasis. C Certain molecular pathways are involved in colorectal cancer's peritoneal metastasis. A low mutation load in tumor suppressor gene FBXW7 is observed in this metastasis type, whereas a high mutation load of FBXW7 in primary tumors associates with less metastasis. Mucin glycoproteins, like CD44 and MUC1, play crucial roles in metastasis, with the latter promoting EMT and inhibiting cell apoptosis. Other proteins, including TIMP-2, IGF-1, and HIF-1α, increase in peritoneal metastasis, aiding tumor cell settlement in the subperitoneal region. An enrichment of CMS4 subtype is noted in primary tumors with peritoneal metastasis, while peritoneal metastasis presents comparable KRAS mutation rates to primary tumors but shows higher prevalence of GNAS and BRAF pathways. Transcriptome analysis reveals peritoneal metastasis has more mutations in the Wnt/β-catenin signaling pathway's negative regulators, TET2 mutations, mismatch repair gene mutations, and increased tumor mutational burden compared to primary tumors
